Pathway figure: cGAS-STING-IFN pathway activation in SLE
Paper: Metabolic Targets for Treatment of Autoimmune Diseases. Paramarjan Piranavan, et al. Immunometabolism. ;2(2):e200012. PMC7184931, F3
Automatic matches of the figure's words to Homo sapiens gene names (unchecked): SLC19A1, TREX1, CGAS

Caption: cGAS-STING-IFN pathway activation in SLE. The exogenous cyclic GMP–AMP dinucleotide (2′3′cGAMP) released by bacteria or tumors is imported through the reduce folate career transporter SLC19A1 into the cell. cGAS binds to cytosolic DNA and results in endogenous cGAMP production. Both the exogenous and endogenous cGAMP binds to STING adapter protein and induces transcription of type 1 interferon, the major mediator in SLE pathogenesis. TREX 1, DNAse 1 mutations in humans, results in DNA accumulation and increased susceptibility to SLE like syndromes. SLC19A1 is a potential target to control SLE disease activity and existing drugs like folate, methotrexate, and sulfasalazine known to inhibit it in studies.
